Organism: Saccharomyces cerevisiae S288C
Source: CYC2008 curated catalogue

Subunits:
CDC34
CDC4
CDC53
SGT1
SKP1

Method: Affinity Capture-Western,Reconstituted Complex
References: PMID 10445024

Complex: SCF-CDC4 complex